Relations of Homo sapiens DYNLL2 in Comparative Toxicogenomics Database, through Pathway Commons
This database curates links between chemicals and genes. Its gene-to-gene pairs are inferred by rule, often only because both genes are linked to the same chemical, so the cited papers may not show a direct effect.

DYNLL2 has its expression controlled by FGF2 [PMID 37664457].
DYNLL2 is affected by 17beta-hydroxy-17-methylestra-4,9,11-trien-3-one [PMID 16751804]; 17beta-hydroxy-5alpha-androstan-3-one [PMID 29581250]; 2-methylcholine [PMID 21179406]; 4,4'-sulfonyldiphenol [PMID 34186270]; Aflatoxin B2 alpha [PMID 30157460]; Arsenic [PMID 18414638]; Copper [PMID 24690739]; Lactic Acid [PMID 30851411]; aflatoxin B1 [PMID 27153756, 30157460]; benzo[a]pyrene [PMID 21632981]; benzo[e]pyrene [PMID 30157460]; bisphenol A [PMID 34186270, 37567409]; colforsin daropate hydrochloride [PMID 16751804]; copper(II) sulfate [PMID 19549813]; disulfiram [PMID 24690739]; ivermectin [PMID 32959892]; leflunomide [PMID 28988120, 29427785]; methapyrilene [PMID 30157460]; phenobarbital [PMID 19159669]; resorcinol [PMID 22623647]; sodium arsenite [PMID 22714537, 33939924]; temozolomide [PMID 31758290]; tunicamycin [PMID 22378314]; urethane [PMID 28818685]; valproic acid [PMID 17292431, 17963808, 23179753, 25979313].
DYNLL2 is in a complex with CAPRIN1.